L-arabinan degradation in Halalkalibacterium halodurans (strain ATCC BAA-125 / DSM 18197 / FERM 7344 / JCM 9153 / C-125) (Bacillus halodurans)

Class: Glycan metabolism

Member: Intracellular exo-alpha-(1->5)-L-arabinofuranosidase, gene abfA (BH1861), UniProt Q9KBR4, EC 3.2.1.55
  Hydrolysis of terminal non-reducing alpha-L-arabinofuranoside residues in alpha-L-arabinosides.
  Location: Cytoplasm
  Evidence for the pathway: by similarity
